iCstr1116FB23 (BioModels MODEL2304270004): Phenazine biosynthesis
Organism: Corynebacterium striatum
1 reaction and 3 genes.

reaction | equation | compartment | EC | gene rule | PMID
ANS: Anthranilate synthase | Chorismate + L-Glutamine => Anthranilate + L-Glutamate + H+ + Pyruvate | default | 4.1.3.27 | I6I73_08020 or (I6I73_08015 and I6I73_08025) or (I6I73_08020 and I6I73_08025) | -

Genes: I6I73_08020, I6I73_08015, I6I73_08025